Relations of Homo sapiens PDE6A in Recon X, through Pathway Commons
Pathway Commons derived these pairs by rule from the database's reactions. Any PMIDs belong to those reactions, and may not test the pair.

PDE6A catalyses a step that follows the step catalysed by GUCY1A1 [PMID 1352257, 1356371, 1720239, 1722240, 2155175, 2161380 and 43 more]; GUCY1A2 [PMID 1352257, 1356371, 1720239, 1722240, 2155175, 2161380 and 43 more]; GUCY1B1 [PMID 1352257, 1356371, 1720239, 1722240, 2155175, 2161380 and 43 more]; GUCY1B2 [PMID 1352257, 1356371, 1720239, 1722240, 2155175, 2161380 and 43 more]; GUCY2C [PMID 1352257, 7601467, 7761400, 7777544, 7954658, 8786098 and 24 more]; GUCY2D [PMID 1352257, 1356371, 1720239, 1722240, 2155175, 2161380 and 43 more]; GUCY2F [PMID 1352257, 1356371, 1720239, 1722240, 2155175, 2161380 and 43 more]; NPR1 [PMID 1352257, 7601467, 7761400, 7777544, 7954658, 8786098 and 24 more].
PDE6A catalyses a step that precedes the step catalysed by AKR1A1 [PMID 8786098, 8884271, 9210593, 9419816, 9624146, 9716380 and 12 more]; AKR1B1 [PMID 8786098, 8884271, 9210593, 9419816, 9624146, 9716380 and 12 more]; GMPR [PMID 218932, 1720239, 1722240, 2155175, 2161380, 2473195 and 28 more]; GMPR2 [PMID 218932, 1720239, 1722240, 2155175, 2161380, 2473195 and 28 more]; GUK1 [PMID 8663313, 8786098, 8884271, 9210593, 9419816, 9624146 and 11 more]; NT5C2 [PMID 8450671, 8786098, 8884271, 9210593, 9419816, 9624146 and 12 more].
PDE6A controls consumption of 3',5'-cyclic GMP(1-) [PMID 8786098, 8884271, 9210593, 9419816, 9624146, 9716380 and 10 more].
PDE6A controls production of guanosine 5'-monophosphate(2-) [PMID 1720239, 1722240, 2155175, 2161380, 2473195, 2835761 and 24 more].
PDE6A is in a complex with PDE6B; PDE6C; PDE6D; PDE6G; PDE6H.